Text mining of the figure suggests these Homo sapiens genes: BTG3, EIF4G2, PSMD2, VCP, CFDP1, GEMIN4, PSMA1, PSMA2, PSMA3, PSMA4, PSMA5, PSMA6, PSMA7, PSMA8, PSMB1, PSMB10, PSMB2, PSMB3, PSMB4, PSMB5, PSMB6, PSMB7, PSMB8, PSMB9, PSMC1, PSMC2, PSMC3, PSMC4, PSMC5, PSMC6, PSMD1, PSMD10, PSMD11, PSMD12, PSMD13, PSMD14, PSMD3, PSMD4, PSMD5, PSMD6, PSMD7, PSMD8, PSMD9, PSME1, PSME2, PSME3, PSMF1, SEM1, USP5

Caption: Life and death of proteins. Proteins are synthesized as a linear amino acid chain at the ribosomes and fold into their native structure with the assistance of chaperones. Misfolded proteins in the cytosol or in cellular compartments, such as ER and mitochondria, are recognized by chaperones which support their refolding into the native structure. If misfolded proteins cannot be properly refolded, they are targeted for degradation mainly by the ubiquitin-proteasome system. For proteasomal degradation, proteins are tagged with a polyubiquitin chain and subsequently degraded by the proteasome into small peptides. Misfolded proteins of the ER or at the mitochondria are retro-translocated into the cytosol and transported to the proteasome for degradation with the help of VCP/p97. Aggregated proteins are engulfed by the autophagosome and degraded after fusion of lysosomes with the autophagosome. Degradation products of the proteasome and the autophagy pathway are mainly recycled as amino acids for protein synthesis.
Paper: Proteostasis in pediatric pulmonary pathology. Silke Meiners, et al. Mol Cell Pediatr. 2014 Dec;1:11. PMC4530569, F1
Pathway figure: Life and death of proteins
